Candidate Homo sapiens genes, from OCR of the figure and alias matching: IGF1, PTEN, PDK1, SON, TSC2, RHEB, DEPTOR, MTOR, RICTOR

Caption: Model of the growth factor-mediated regulation of mTOR signalling through mTORC1 and mTORC2. The well-established function of mTOR in nutrient sensing is not described here. Extracellular factors, such as IGF-I, insulin or neuregulin, bind to their respective receptors [IGF-IR, insulin receptor (IR) or ErbBs] and activate the PI3K/Akt pathway, which targets mTORC1 and mTORC2 to regulate unique cellular processes. PI3K activates PDK1, which phosphorylates Akt on Thr308. This activates mTORC1 directly or indirectly through inactivation of TSC1/2 to eliminate its inactivation of Rheb1, thereby activating mTORC1. mTORC2 can be directly activated by PI3K or TSC1/2 and is inactivated by S6K1, a target of mTORC1 and of the Erk 1/2 pathway, which is also activated by these factors. See text for details on these interactions. Yellow-encircled black symbols represent conserved proteins between mTORC1 and mTORC2. Arrows indicate positive interactions; bars indicate negative interactions.
Paper: mTOR: a link from the extracellular milieu to transcriptional regulation of oligodendrocyte development. Teresa L. Wood, et al. ASN Neuro. 2013;5(1):e00108. PMC3601842, F1
Pathway figure: mTOR: a link from the extracellular milieu to transcriptional regulation of oligodendrocyte development
